Organism: Mycobacterium tuberculosis H37Rv
Source: Abasy Atlas

Activated targets (1):
- Rv3848, transmembrane protein: weak evidence

Repressed targets (1):
- nrdF1, ribonucleoside-diphosphate reductase subunit beta NrdF1: weak evidence

Targets with no stated sign (1):
- gmhA, phosphoheptose isomerase: weak evidence

Regulon: sirR regulon
Regulator gene: transcriptional repressor SirR
